Norepinephrine
Suncus murinus, Comparative Toxicogenomics Database, MeSH D009638

Effects on cell and tissue processes:
- Norepinephrine results in increased regulation of blood pressure, in Blood Vessels (PMID 8341030)
- Norepinephrine results in decreased regulation of heart rate, in Heart (PMID 8341030)
